Pathway figure: Schematic of the base excision repair pathways present in mitochondria
Paper: Mitochondrial DNA replication and disease: insights from DNA polymerase γ mutations. Jeffrey D. Stumpf, et al. Cell Mol Life Sci. ;68(2):219-233. PMC3046768, F2
Automatic matches of the figure's words to Homo sapiens gene names (unchecked): GRP, DNA2, FEN1
Automatic matches of the figure's words to Mus musculus gene names (unchecked): Grp, Dna2, Fen1, Rf

Caption: Schematic of the base excision repair pathways present in mitochondria. The damaged base is excised by a glycosylase to create an abasic site. APE1 endonuclease generates a strand break leaving a 5′ deoxyribose phosphate (5′ dRP) downstream of the lesion. Pol γ participates in either the single-nucleotide (SN-BER) or the long patch (LP-BER) base excision repair pathway. In SN-BER, Pol γ fills the nucleotide gap and removes the 5′ dRP, allowing for ligation by Ligase III. In LP-BER, Pol γ performs strand-displacement synthesis producing a 5′ flap that is excised by DNA2 and FEN1. The resulting substrate is ligated by Ligase III
